Reaction: Caloxanthin + O2 + NADPH = Nostoxanthin + NADP(+) + H2O
Not balanced or not checked.
Compounds:
- Caloxanthin (MNXM1092641; biggM:calxan)
- O2 (MNXM735438; chebi:15379), O2, charge 0, SMILES O=O
- NADPH (MNXM738702; chebi:57783), C21H26N7O17P3, charge -4, SMILES NC(=O)C1=CN([C@@H]2O[C@H](COP(=O)([O-])OP(=O)([O-])OC[C@H]3O[C@@H](N4C=NC5=C4N=CN=C5N)[C@H](OP(=O)([O-])[O-])[C@@H]3O)[C@@H](O)[C@H]2O)C=CC1
- Nostoxanthin (MNXM1093443; biggM:nstxan)
- NADP(+) (MNXM5; chebi:58349), C21H25N7O17P3, charge -3, SMILES NC(=O)C1=CC=C[N+]([C@@H]2O[C@H](COP(=O)([O-])OP(=O)([O-])OC[C@H]3O[C@@H](N4C=NC5=C4N=CN=C5N)[C@H](OP(=O)([O-])[O-])[C@@H]3O)[C@@H](O)[C@H]2O)=C1
- H2O (WATER; mnx:WATER), H2O, charge 0, SMILES [H]O[H]

The same reaction in each source database:
- BiGG: H2O H2O + Nicotinamide adenine dinucleotide phosphate + Nostoxanthin = H+ + Nicotinamide adenine dinucleotide phosphate - reduced + O2 O2 + Caloxanthin

Names: Caloxanthin hydroxylase (nostoxanthin forming)

Source identifiers: BiGG CXANHX
MetaNetX MNXR155405
